# NanR regulon

Organism: Corynebacterium diphtheriae NCTC 13129
Source: RegPrecise 3
Regulator type: Transcription factor
Size: 9 genes in 4 operons
Method: comparative genomics reconstruction; positions are relative to the first gene's start codon

Regulated operons:
- DIP0516-nanR-nanK-nanE-nagA-nagB. Sites: ATCCTACATCAGACGTCTGAT at -36 (score 6); ATCAGACGTCTGATGTCGGGG at -29 (score 5.4). Genes: DIP0516: Doubtful CDS. No significant database matches; nanR (DIP0517): Sialic acid utilization transcriptional regulator NanR, GntR family; nanK (DIP0518): N-acetylmannosamine kinase (EC 2.7.1.60); nanE (DIP0519): N-acetylmannosamine-6-phosphate 2-epimerase (EC 5.1.3.9); nagA (DIP0520): N-acetylglucosamine-6-phosphate deacetylase (EC 3.5.1.25); nagB (DIP0521): Glucosamine-6-phosphate deaminase (EC 3.5.99.6).
- DIP0543. Sites: ATAGGACGTCAGACGTCTGAT at -61 (score 6.6); GTCAGACGTCTGATGTCAGAT at -54 (score 5.7). Genes: DIP0543: Sialidase (EC 3.2.1.18).
- DIP0330. Site: TCCAGACGTCAGACGTCTGAT at -29 (score 6.1). Genes: DIP0330: Sialidase (EC 3.2.1.18).
- cheA. Site: ATCAGACGTCTGACGTCTGGA at -71 (score 6.2). Genes: cheA (DIP0331): Putative chemotaxis protein, resembles cheA.

Biological process: Sialic acid utilization
Effector: N-acetylneuraminic acid
Regulator family: GntR/Others
Regulator locus tag: DIP0517
Regulog: NanR - Corynebacteriaceae
